# CHUK-IKBKB-IKBKG-phosphate complex

Organism: Homo sapiens
Cofactors: Phosphate

## Subunits
Inhibitor of nuclear factor kappa-B kinase subunit alpha (CHUK, UniProt O15111), EC 2.7.11.10. Acts as part of the IKK complex in the conventional pathway of NF-kappa-B activation and phosphorylates inhibitors of NF-kappa-B thus leading to the dissociation of the inhibitor/NF- kappa-B complex and ultimately the degradation of the inhibitor. As part of the non-canonical pathway of NF-kappa-B activation, the MAP3K14-activated CHUK/IKKA homodimer phosphorylates NFKB2/p100 associated with RelB, inducing its proteolytic processing to NFKB2/p52 and the formation of NF-kappa-B RelB-p52 complexes. Also phosphorylates NCOA3. Phosphorylates 'Ser-10' of histone H3 at NF- kappa-B-regulated promoters during inflammatory responses triggered by cytokines
Inhibitor of nuclear factor kappa-B kinase subunit beta (IKBKB, UniProt O14920), EC 2.7.11.10. Acts as part of the IKK complex in the conventional pathway of NF-kappa-B activation and phosphorylates inhibitors of NF-kappa-B thus leading to the dissociation of the inhibitor/NF- kappa-B complex and ultimately the degradation of the inhibitor. Also phosphorylates NCOA3
NF-kappa-B essential modulator (IKBKG, UniProt Q9Y6K9). Regulatory subunit of the IKK core complex which phosphorylates inhibitors of NF-kappa-B thus leading to the dissociation of the inhibitor/NF-kappa-B complex and ultimately the degradation of the inhibitor. Its binding to scaffolding polyubiquitin seems to play a role in IKK activation by multiple signaling receptor pathways. However, the specific type of polyubiquitin recognized upon cell stimulation (either 'Lys-63'-linked or linear polyubiquitin) and its functional importance is reported conflictingly. Also considered to be a mediator for TAX activation of NF-kappa-B. Could be implicated in NF-kappa-B-mediated protection from cytokine toxicity. Essential for viral activation of IRF3. Involved in TLR3- and IFIH1-mediated antiviral innate response; this function requires 'Lys-27'-linked polyubiquitination.

## Reactions it takes part in
AKT1_phosphate-phosphate complex => CHUK-IKBKB-IKBKG-phosphate complex
CHUK-IKBKB-IKBKG-phosphate complex => [NFKBIA with phsophate:NFKB1-RELA complex]